ING5 (BRPF3, MOZ, MORF) complex
Homo sapiens, CORUM

ING5 HAT complexes interact with the MCM helicase and are essential for DNA replication to occur during S phase.ING subunits are probably crucial for acetylation of chromatin substrates. ING5 fractionates with two distinct complexes containing HBO1 or nucleosomal H3-specific MOZ/MORF HATs. Both MOZ/MORF-ING5 and HBO1-ING5 HAT complexes are important for DNA replication.

Synonyms: ING5 (BRPF3, KAT6A, KAT6B) complex
Functions: mitotic cell cycle; apoptotic process; regulation of cell cycle
Cell line: HeLa S3 cells
Purification: mass spectrometry studies of complexes
Reference: PMID 16387653

Subunits (5):
- MEAF6 (MYST/Esa1 associated factor 6): Chromatin modification-related protein MEAF6
- KAT6B (lysine acetyltransferase 6B): Histone acetyltransferase KAT6B
- BRPF3 (bromodomain and PHD finger containing 3): Bromodomain and PHD finger-containing protein 3
- KAT6A (lysine acetyltransferase 6A): Histone acetyltransferase KAT6A
- ING5 (inhibitor of growth family member 5): Inhibitor of growth protein 5
